Long Noncoding RNA H19: A Novel Oncogene in Liver Cancer
Long Noncoding RNA H19: A Novel Oncogene in Liver Cancer. Yanyan Wang, et al. Noncoding RNA. 2023 Apr;9(2):19. PMC10037657, F1

The potential mechanisms of the LncRNA H19/miR-675 axis in HCC. (A) H19/miR-675 inhibits the expression of PPARα, which further activates the Akt/mTOR signaling pathway, thus modulating energy metabolism and cell apoptosis, eventually promoting the development of HCC. (B) H19/miR-675 decreased the expression of p53, thus degrading cell apoptosis, eventually promoting the development of HCC. (C) H19 /miR-675 inhibited the expression of Fas-associated protein with death domain (FADD), thus reducing necrosis, eventually suppressing the development of HCC.

Possible Homo sapiens genes, matched automatically to the figure's text: PPARA, MTOR, H19, FADD, NDUFA13
Possible Mus musculus genes, matched automatically to the figure's text: Ppara, Mtor, H19, Fadd
